Epidermal growth factor receptor family and targeted agents
Targeting the Human Epidermal Growth Factor Receptor 2 Pathway in Breast Cancer. Senthilkumar Damodaran, et al. Hosp Pract (1995). ;40(4):7-15. PMC3786361, F1

Epidermal growth factor receptor family and targeted agents. HER2 does not have a known ligand. HER3 does not have tyrosine kinase activity. Humanized monoclonal antibodies, trastuzumab and pertuzumab, as well as lapatinib, a small-molecule tyrosine kinase inhibitor, are FDA-approved agents. T-DM1 is an antibody drug conjugate.Abbreviations: AR, amphiregulin; BTC betacellulin; EGFR, epidermal growth factor receptor; EPG, epigen; EPR, epiregulin; HB-EGF, heparin-binding EGF-like ligand; HER, human epidermal growth factor receptor; FDA, US Food and Drug Administration; NRG, neuregulin; TGF, transforming growth factor; T-DM1, trastuzumab DM-1.

Possible Homo sapiens genes, matched automatically to the figure's text: TGFA, HBEGF, EGF, BTC, AR, EGFR
